Pyroptosis (part 2 of 2)

Organism: Homo sapiens
Source: Reactome R-HSA-5620971; GO: pyroptotic inflammatory response (GO:0070269)

Parent pathway: Regulated Necrosis

Steps, following the curated links (steps without a link are placed after those that make their inputs), 24 in all:

Step 22. HMGB1 release from cells
HMGB1 [nucleoplasm] → HC23,45-HMGB1 [extracellular region]
Positive regulators: GSDMD pore complex [plasma membrane] | GSDME oligomer:PIP [plasma membrane]
High mobility group box protein 1 (HMGB1) is a ubiquitous nuclear protein that under normal conditions binds and bends DNA and facilitates gene transcription. In response to infection or injury, HMGB1 is actively secreted by innate immune cells and/or released passively by necrotic or damaged cells to function as an alarmin (Andersson U et al. 2000; Scaffidi P et al. 2002; Bonaldi T et al. 2003; Chen G et al. 2004; Lamkanfi M et al. 2010; Beyer C et al. 2012; Yang H et al. 2013). Earlier studies reported that HMGB1 did not diffuse out of cells undergoing apoptosis as HMGB1 was found to be tightly associated with the chromatin in apoptotic cells, even when the cell membrane was permeabilized artificially with detergents (Scaffidi P et al. 2002). This finding is in agreement with the general observation that apoptosis does not promote inflammation. However, further work showed that cells that undergo apoptosis do release HMGB1 (Bell CW et al. 2006; Yamada Y et al. 2011; Spencer DM et al. 2014). In human apoptotic cells (acute myeloid leukemia H60, HeLa, Jurkat T lymphocyte, pancreatic carcinoma PANC1 cell lines) HMGB1 was found to translocate into membrane-bound vesicles which are generated and released by cells during apoptosis (Spencer DM et al. 2014; Schiller M et al 2013). Outside the cell, HMGB1 can serve as an alarmin to activate innate immune responses including chemotaxis and cytokine release in both normal and aberrant immunity (Andersson U et al. 2000; Zetterström CK et al. 2002; Voll RE et al. 2008; Harris HE et al. 2012; Diener KR et al. 2013; Yang H et al. 2013).
Where:
  HC23,45-HMGB1: with L-cystine (cross-link) at 23
  GSDMD pore complex = complex of 3 GSDMD oligomer:PIPs
  GSDMD oligomer:PIPs = complex of 3 GSDMD(1-275), PIPs
  PIPs = any of PIP3, PIP2, PI4P
  PIP3 = 1-phosphatidyl-1D-myo-inositol 3,4,5-trisphosphate(7-)
  PIP2 = 1-phosphatidyl-1D-myo-inositol 4,5-bisphosphate(5-)
  PI4P = 1-phosphatidyl-1D-myo-inositol 4-phosphate
  GSDME oligomer:PIP = complex of 3 GSDME(1-270), 2 PIPs
Evidence (PubMed): 18300566, 10952726, 23194089, 14532127, 12110890, 24846056, 21093407, 22344226, 23446148, 16855214, 20802146, 23797067, 22293756, 15331624, 12149489
Leads on, in another pathway, to: HMGB1 binds TLR4:MD2 (in Regulation of TLR by endogenous ligand); HMGB1 binds LTP (in Regulation of TLR by endogenous ligand); HMGB1 binds LPS (in Regulation of TLR by endogenous ligand)

Step 23. GSDME (1-270) binds cardiolipin
GSDME(1-270) [cytosol] + CL [mitochondrial outer membrane] → GSDME:cardiolipin [mitochondrial outer membrane]
Gasdermin E (GSDME) is cleaved by caspase 3 (CASP3) at D270 in response to apoptotic stimuli (Rogers C et al. 2017; Wang Y et al. 2017). The released N‑terminal fragment of GSDME (1‑270) targets the plasma membrane to drive pyroptosis in GSDME‑expressing cells (Wang Y et al. 2017). In addition, the N‑terminal fragment of mouse GSDME binds to cardiolipin liposomes causing severe leakage (Wang Y et al. 2017). Although cardiolipin is primarily located in the inner mitochondrial membrane, the outer mitochondrial membrane also contains around 10‑20% cardiolipin and cardiolipin translocates in a regulatable manner between the compartments (Liu J et al. 2003; reviewed in Dudek J 2017). Confocal microscopy and biochemical analysis revealed that tagged‑GSDME (1‑270) localized to mitochondria and triggered release of proapoptotic proteins such as cytochrome c (CYCS) upon ectopic expression in human HeLa cells or human embryonic kidney 293T (HEK293T) cells (Rogers C et al. 2019). Endogenous GSDME (1‑270) also localized to the mitochondrial fraction during apoptosis in TNFα plus actinomycin D (TNFα/actD)‑treated human lymphoid CEM‑C7 cells. Apoptotic stimuli‑triggered cleavage of GSDME (1‑270) induced CYCS release and ROS production in CEM‑C7 cells (Rogers C et al. 2019). These data suggest that the N‑terminal fragment of GSDME (1‑270) can permeabilize the mitochondria in response to apoptotic stimuli (Rogers C et al. 2019), however, the physiological relevance of this event remains to be determined.
This Reactome event describes the GSDME (1‑275) binding to mitochondrial cardiolipin leading to CYCS release from the mitochondria.
Where:
  CL = cardiolipin
  GSDME:cardiolipin = complex of GSDME(1-270), CL
Evidence (PubMed): 29898893, 30976076, 27281216, 14573790, 28045099, 29034233, 28459430

Step 24. Release of Cytochrome c from mitochondria
CYCS [mitochondrial intermembrane space] → CYCS [cytosol]
Positive regulators: GSDME:cardiolipin [mitochondrial outer membrane] (active unit: GSDME(1-270)) | Activated BAX,BAK oligomers [mitochondrial outer membrane] | GSDMD(1-275):cardiolipin [mitochondrial outer membrane] (active unit: GSDMD(1-275))
Permeabilization of the outer mitochondrial membrane by pro-apoptotic BCL2 family proteins, such as BAK and BAX, allows cytochrome c eflux from the mitochondrial intermembrane space into the cytosol (Arnoult et al. 2003).
Where:
  Activated BAX,BAK oligomers = any of Activated BAX, Active oligomeric BAK
  Activated BAX = complex of 2 BAX
  Active oligomeric BAK = complex of 2 BAK1 activated
  GSDMD(1-275):cardiolipin = complex of GSDMD(1-275), CL
Evidence (PubMed): 12941691, 12660240
Follows, from another pathway: Association of Vpr with ANT1 (in Vpr-mediated induction of apoptosis by mitochondrial outer membrane permeabilization); Translocation of tBID to mitochondria (in Activation of BID and translocation to mitochondria); Oligomerization of BAX at the mitochondrial membrane (in Activation, translocation and oligomerization of BAX); Oligomerization of BAK at the mitochondrial membrane (in Activation and oligomerization of BAK protein)
Leads on, in another pathway, to: CYCS binds to APAF1 (in Formation of apoptosome); Formation of apoptosome; Cytochrome c-mediated apoptotic response

Genes (27): BAK1, BAX, CASP1, CASP3, CASP4, CASP5, CHMP2A, CHMP2B, CHMP3, CHMP4A, CHMP4B, CHMP4C, CHMP6, CHMP7, CYCS, ELANE, GSDMD, GSDME, GZMB, HMGB1, IL18, IL1A, IL1B, IRF1, IRF2, TP53, TP63